Pathway: protein lipoylation via endogenous pathway
Organism: Brucella abortus biovar 1 (strain 9-941)

Class: Protein modification

Sub-pathway: protein N(6)-(lipoyl)lysine from octanoyl-[acyl-carrier-protein]
Step 1 of 2: Octanoyltransferase, gene lipB (BruAb2_0635), UniProt Q577Y8, EC 2.3.1.181
  octanoyl-[ACP] + L-lysyl-[protein] = N(6)-octanoyl-L-lysyl-[protein] + holo-[ACP] + H(+) [RHEA:17665]
  Location: Cytoplasm
  Evidence for the pathway: by sequence model
Step 2 of 2: Lipoyl synthase, gene lipA (BruAb1_1130), UniProt Q57D15, EC 2.8.1.8
  [[Fe-S] cluster scaffold protein carrying a second [4Fe-4S](2+) cluster] + N(6)-octanoyl-L-lysyl-[protein] + 2 oxidized [2Fe-2S]-[ferredoxin] + 2 S-adenosyl-L-methionine + 4 H(+) = [[Fe-S] cluster scaffold protein] + N(6)-[(R)-dihydrolipoyl]-L-lysyl-[protein] + 4 Fe(3+) + 2 hydrogen sulfide + 2 5'-deoxyadenosine + 2 L-methionine + 2 reduced [2Fe-2S]-[ferredoxin] [RHEA:16585]
  Cofactors: [4Fe-4S] cluster
  Location: Cytoplasm
  Function: Catalyzes the radical-mediated insertion of two sulfur atoms into the C-6 and C-8 positions of the octanoyl moiety bound to the lipoyl domains of lipoate-dependent enzymes, thereby converting the octanoylated domains into lipoylated derivatives.
  Evidence for the pathway: by sequence model
